Automatic matches of the figure's words to Homo sapiens gene names (unchecked): FPR1, DYNC1H1, CHP1, PHB2, AKT1, RAC1, RAC2, RAC3, RHOG, CD33, STXBP1, ING1, PLEK, CLEC11A, AKAP13, NSFL1C, H3P37, ARHGEF2, SLC2A4RG, NCF4, IL9, RPSA, MAPK1, PSMD7, TP63, RABEPK, LANCL1, EBNA1BP2, BRMS1L, ARMH1, H3P28, ARHGDIA, ARHGDIB, ARHGDIG, MTG1, RASA1, RGS6, PRRT2, PRKCA, PRKCB, PRKCD, PRKCE, PRKCG, PRKCH, PRKCI, PRKCQ, PRKCZ, PRKD3

Caption: Figure 1A. Involvement of Rac in NADPH oxidase activation and superoxide production and cell migration. Inactive GDP and RhoGDP inhibitor(RhoGDI)-bound Rac is located in the cytoplasm. Activation signals mediated by formylmethionyl-leucyl-phenylalanine (fMLP) binding to its G-coupled receptor, results in dissociation of RhoGDI from Rac and subsequent cycling of Rac to the GTP-bound, active form. Together with p40phox, p47phox and the p67phox subunit, activated Rac translocates to the cell or phagosomal membrane to form the active NADPH oxidase complex together with the membrane-bound proteins large glycosylated protein (gp91phox) and the smaller adaptor protein p22phox. Subsequent electron transfer from NADPH to molecular oxygen via flavin adenine dinucleotide (FAD) leads to formation of superoxide (O2-) radicals. It is postulated that phosphorylation of p47phox and p67phox is mediated by protein kinase C (PKC) and that PKC is also involved in phosphorylation and dissociation of RhoGDI from Rac and thus regulates Rac activation. Activated, GTP-bound Rac also regulates cytoskeleton reorganization via downstream mediators of interaction with F-actin. Lack of Rac therefore disrupts formation of the phagocytic oxidase complex and inhibits migration in phagocytes. (Figure adapted from).Figure 1B. Involvement of RhoH in T cell receptor signaling. The T cell receptor (TCR) complex consists of TCR chains, CD3 and ξ-chain accessory molecules and the co-receptor CD4 or CD8. RhoH is required for phosphorylation of Zeta-chain-associated protein kinase 70 (Zap70) and CD3ξ and recruitment of Zap70 and lymphocyte-specific protein tyrosine kinase (Lck) to the immunological synapse. Thus, in the absence of RhoH the subsequent downstream events including phosphorylation of IL2-inducible T-cell kinase (ITK) and complex formation mediated by the linker for activation of T cells (LAT) and SH2-domain-containing leukocyte protein of 76 kDa (SLP76) are disrupted. Phosphorylated ITK normally also activates phospholipase C (PLC) which then induces generation of phosphor-inositol-triphosphate (PtdIns) regulating calcium (Ca2+) flux and diacylglycerol (DAG) that activates members of the protein kinase C and RAS guanyl-releasing protein family. These proteins regulate activation of mitogenactivated protein kinases (MAPK) such as JUN amino-terminal kinase, extracellular-signal-regulated kinase 1 and other effectors involved in regulation of gene transcription. Following TCR activation cytoskeleton modifications are also mediated by two downstream pathways that are organized by the LAT-SLP76 complex and thus defective in the absence of RhoH. One pathway depends on degranulation promoting adaptor protein (ADAP), which controls T cell adhesion to the antigen-presenting cell (APC) by up-regulating leukocyte function-associated antigen 1 (LFA1) integrin avidity and the other pathway involves Cdc42, the tyrosine phosphorylated guanine nucleotide exchange factor Vav1, which activates Rac GTPases and controls actin polymerization and TCR clustering through Wiscott-Aldrich syndrome protein (WASP) and the actin nucleating actin related protein (ARP)-complex. Thus, lack of RhoH results in defective TCR signaling, migration and adhesion. Proto-oncogene tyrosine-protein kinase (Fyn), non-catalytic region of tyrosine kinase adaptor protein 1 (Nck), Grb2-like adaptor protein (GADS), growth factor receptor-bound protein 2 (Grb2), Ras guanine nucleotide exchange protein Son of sevenless (Sos), Phosphoinositid-3-Kinase (PI3K) . (Figure adapted from).Figure 1C. Impaired recruitment of Lck to the immunological synapse in Rhoh−/− T cells. CD8+ T cells from wt or Rhoh−/− p14 TCR transgenic mice were conjugated with gp33 peptide-preloaded APC cells (CH.B2 cells) for 5 min. Cells were fixed and stained with anti-Zap70 (green) and anti-Lck (red). The localization of the immune synapse is indicated with a white arrow. T cell-APC conjugates were fixed and stained with TRITC-Phalloidin for detection of F-actin. Differential interference contrast (DIC) images show the antigen-specific T cell-APC conjugates. In the absence of RhoH localization of Zap70 and LCK to the immunological synapse is impaired, which indicates that RhoH is required for activation and recruitment of Zap70 and Lck to the immunological synapse. (Figure from).
Paper: Hematopoietic-specific Rho GTPases Rac2 and RhoH and human blood disorders. Anja Troeger, et al. Exp Cell Res. ;319(15):2375-2383. PMC3997055, F1a
Pathway figure: Hematopoietic-specific Rho GTPases Rac2 and RhoH and human blood disorders
